A KEGG ortholog group

[Reactions catalysed]
3,4-Dihydroxy-L-phenylalanine + Oxygen + H2O <=> 3,4-Dihydroxyphenylacetaldehyde + CO2 + Ammonia + Hydrogen peroxide (R11916)

[Pathways]
Tyrosine metabolism (map00350)
Metabolic pathways (map01100)

[Functional classification]
Enzymes > 4. Lyases > 4.1  Carbon-carbon lyases > 4.1.1  Carboxy-lyases > 4.1.1.107  this ortholog

This ortholog is 3,4-dihydroxyphenylacetaldehyde synthase.
KEGG ortholog K01618
EC: 4.1.1.107

[Genes in model organisms]
Drosophila melanogaster (fruit fly): amd

[References]
Vavricka C et al. From L-dopa to dihydroxyphenylacetaldehyde: a toxic biochemical pathway plays a vital physiological function in insects. PLoS One 6:e16124 (2011) PMID:21283636
